Type: protein
Organism: Homo sapiens

Targets:
[this protein] up-regulates the activity of DAG1 by binding. PMID 22626542
[this protein] up-regulates the activity of NLGN2 by binding. PMID 22626543

Regulator: NRXN1
Identifier: P58400
Protein name: Neurexin-1-beta